Possible Homo sapiens genes, matched automatically to the figure's text: PRKAR1A, PRKAR1B, PRKAR2A, PRKAR2B, PRKACA, PRKACB, PRKACG, GPER1, CREB1, CREB3, CREB5, CREB3L1, CREB3L2, CREB3L3, CREB3L4, CREM, ATF1, ATF2, GLUL, LDHB, TBX1, TGFB1, IFT122, CCL4, CAMP

Caption: A model for CAFs governing TNBC tumour progression through microenvironmental GPER‐mediated glutamine metabolism. Cytoplasmic GPER activated by estrogen in CAFs upregulated GLUL and LDHB expression via the cAMP/PKA/CREB signalling pathway, promoting glutamine synthesis. GPER‐induced glutamine is secreted into the extracellular microenvironment, where TNBC cells uptake and metabolize it to enhance their glutamine metabolism. During this process, lactate can increase the transport of glutamine to breast cancer cells. GPER‐associated glutamine boosts the malignant potential of TNBC cells
Paper: Microenvironmental G protein‐coupled estrogen receptor‐mediated glutamine metabolic coupling between cancer‐associated fibroblasts and triple‐negative breast cancer cells governs tumour progression. Chongwu He, et al. Clin Transl Med. 2024 Dec;14(12). PMC11652115, F7
Pathway figure: Model for CAFs governing TNBC tumour progression through microenvironmental GPER‐mediated glutamine metabolism
